Pathway figure: Promotion of wound healing by PDVLNs
Paper: Plant-Derived Vesicle-like Nanoparticles: Pioneering Sustainable and Effective Approaches for Tissue Repair and Regeneration. Qinjing Wang, et al. Biomolecules. 2025 Aug;15(8). PMC12383455, F3
Possible Homo sapiens genes, matched automatically to the figure's text: EGF, CAT, MMP1, MTOR

Caption: Promotion of wound healing by PDVLNs. In the hostile wound microenvironment, high levels of reactive oxygen species (ROS), pro-inflammatory M1 macrophages, apoptosis, and inflammatory factors (e.g., COX-2, IL-6, IL-1β) impede healing and angiogenesis. PDVLNs intervene by shifting the microenvironment towards a pro-regenerative state characterized by M2 macrophage polarization, increased growth factors (VEGF, EGF, TGF-β, FGF), and enhanced angiogenesis. The above panel illustrates four key therapeutic mechanisms of PDVLNs: (1) Anti-inflammation—inhibiting pro-inflammatory cytokines and promoting re-epithelialization; (2) Anti-oxidation—activating the Nrf2 signaling pathway and upregulating antioxidant enzymes (HO-1, CAT, SOD) to scavenge ROS and reduce MMP-1/3 expression; (3) Angiogenesis—facilitating migration, proliferation, and tube formation of endothelial cells; and (4) Proliferation and migration—enhancing proliferation and migration of skin cells through AKT/mTOR and ERK signaling pathways. Various PDVLNs from ginseng, aloe, balloon flower root, wheat, and other sources act synergistically to regulate wound healing processes. Created in Biorender. Wang, Q. (2025) https://BioRender.com/c4qwf70
